Curated chemical-gene interactions, Comparative Toxicogenomics Database
Organism: Cavia porcellus

The compound binds to protein:
- BDKRB2 (PMID 11815382)

Interactions in context:
- the compound binds to and results in decreased activity of BDKRB2 protein (PMID 11104833)
- the compound inhibits the reaction [FR 190997 binds to and results in increased activity of BDKRB2 protein] (PMID 11104833)
- the compound inhibits the reaction [KNG1 protein alternative form binds to and results in increased activity of BDKRB2 protein] (PMID 11104833)

Compound: FR 173657 (MeSH C105311)
